HLA-DOA (Homo sapiens): relations recorded in Comparative Toxicogenomics Database
Pathway Commons computed the links between genes from records about chemicals. Many just mean that two genes share a chemical or a treatment in the cited papers.

HLA-DOA has its expression controlled by NOG [PMID 27188386].
HLA-DOA is affected by (+)-catechin [PMID 24763279]; 2,3,7,8-tetrachlorodibenzodioxine [PMID 21296121]; 2-palmitoylglycerol [PMID 37199045]; 4,4'-sulfonyldiphenol [PMID 31601247]; aflatoxin B1 [PMID 21641981]; aldehyde [PMID 25014914]; aristolochic acid A [PMID 33212167]; benzo[a]pyrene [PMID 21871943, 27901495]; bisphenol A [PMID 31601247]; bortezomib [PMID 20977926]; butanal [PMID 26079696]; carbamazepine [PMID 25811541, 25979313]; cefazolin [PMID 25811541]; dorsomorphin [PMID 27188386]; entinostat [PMID 27188386]; fulvestrant [PMID 31601247]; gefitinib [PMID 25811541]; indapamide [PMID 25811541]; lead(0) [PMID 19921347]; mercury dibromide [PMID 26272509, 27188386]; methylmercury chloride [PMID 28001369]; p-chloromercuribenzoic acid [PMID 26272509, 27188386]; pentanal [PMID 26079696]; phenylmercury acetate [PMID 26272509, 27188386]; propanal [PMID 26079696].
HLA-DOA is affected by saquinavir [PMID 25811541]; sodium arsenite [PMID 28589171]; valproic acid [PMID 28001369].